Ectodermal Dysplasia, Hypohidrotic, Autosomal Recessive
Organism: Homo sapiens
Source: DisGeNet, disease

Members (3):
- EDAR, EDARADD, WNT10A